MNXR114563: ribostamycin:NAD+ 3''-oxidoreductase

Reaction: NADH + 3''-Oxoribostamycin + 5 H(+) = ribostamycin + NAD(+)
Mass and charge balanced.
Compounds:
- NADH (MNXM10; chebi:57945), C21H27N7O14P2, charge -2, SMILES NC(=O)C1=CN([C@@H]2O[C@H](COP(=O)([O-])OP(=O)([O-])OC[C@H]3O[C@@H](N4C=NC5=C4N=CN=C5N)[C@H](O)[C@@H]3O)[C@@H](O)[C@H]2O)C=CC1
- 3''-Oxoribostamycin (MNXM164182; keggC:C21176), C17H32N4O10, charge 0, SMILES NC[C@H]1O[C@H](O[C@H]2[C@H](O[C@@H]3O[C@H](CO)C(=O)[C@H]3O)[C@@H](O)[C@H](N)C[C@@H]2N)[C@H](N)[C@@H](O)[C@@H]1O
- H(+) (MNXM1; mnx:PROTON), H, charge 1, SMILES [H+]
- ribostamycin (MNXM89227; chebi:65028), C17H38N4O10, charge 4, SMILES [NH3+]C[C@H]1O[C@H](O[C@H]2[C@H](O[C@@H]3O[C@H](CO)[C@@H](O)[C@H]3O)[C@@H](O)[C@H]([NH3+])C[C@@H]2[NH3+])[C@H]([NH3+])[C@@H](O)[C@@H]1O
- NAD(+) (MNXM8; chebi:57540), C21H26N7O14P2, charge -1, SMILES NC(=O)C1=CC=C[N+]([C@@H]2O[C@H](COP(=O)([O-])OP(=O)([O-])OC[C@H]3O[C@@H](N4C=NC5=C4N=CN=C5N)[C@H](O)[C@@H]3O)[C@@H](O)[C@H]2O)=C1
EC numbers: 1.1.1.-

The same reaction in each source database:
- KEGG R11265 (ribostamycin:NAD+ 3''-oxidoreductase): Ribostamycin + NAD+ <=> 3''-Oxoribostamycin + NADH + H+
